MNXR185511: reaction in the MetaNetX namespace

Reaction: 2Fe-2S-proteins (MNXM1100998) + FeS-Cluster-Co-Chaperones (MNXM1101002) + Chap-ADP-apo-SP-Complex (MNXM1101033) + phosphate (MNXM9) = Apo-FeS-cluster-proteins (MNXM1101067) + Chap-ATP-Co-chaperone-SP-2Fe2S-Complex (MNXM1101145)
Not balanced or not checked.
Compounds:
- 2Fe-2S-proteins (MNXM1100998; seedM:cpd36283)
- FeS-Cluster-Co-Chaperones (MNXM1101002; seedM:cpd36299)
- Chap-ADP-apo-SP-Complex (MNXM1101033; seedM:cpd36524)
- phosphate (MNXM9; chebi:43474), HO4P, charge -2, SMILES [H]OP(=O)([O-])[O-]
- Apo-FeS-cluster-proteins (MNXM1101067; seedM:cpd36703)
- Chap-ATP-Co-chaperone-SP-2Fe2S-Complex (MNXM1101145; seedM:cpd37070)

The same reaction in each source database:
- ModelSEED rxn44060: Apo-FeS-cluster-proteins + Chap-ATP-Co-chaperone-SP-2Fe2S-Complex = Phosphate + 2Fe-2S-proteins + FeS-Cluster-Co-Chaperones + Chap-ADP-apo-SP-Complex
